RPL12P27 (Homo sapiens): relations recorded in Comparative Toxicogenomics Database

RPL12P27 is affected by S-(1,2-dichlorovinyl)-L-cysteine [PMID 35811015]; lipopolysaccharide [PMID 35811015].